Osteoclast precursor cells
Organism: Homo sapiens
Source: PanglaoDB, cell type

Members (8):
1. CYSLTR1, MITF, NFKB1, NFKB2, TLR4, TNFRSF11A, TRAF6, TREM2